Reaction: H+ + NADPH + O2 + Carbamazepine <-> H2O + NADP+ + Carbamazepine-10,11-epoxide (SABIO-RK)
Pathways: Drug metabolism - cytochrome P450
KEGG Reaction: R08312
MetaNetX Reaction: MNXR111864

Homo sapiens: quinine 3-monooxygenase (EC 1.14.14.55).
  NADPH + H+ + O2 + Carbamazepine => Carbamazepine-10,11-epoxide + NADP+ + H2O; rate law Michaelis-Menten; recombinant; pH 7.4; Vmax 0.105 mol s^-1 mol^-1, Km(Carbamazepine) 0.0002303 M, Vmax/Km(Carbamazepine) 5e-07 M^-1 s^-1, concentration(unknown compound) 2e-08 M, concentration(Carbamazepine) 1e-06 to 0.0001 M, concentration(Estradiol-17beta) 0.0001 M
Homo sapiens: quinine 3-monooxygenase (EC 1.14.14.55), CYP3A4 (P08684). Source: Direct interaction between substrates and endogenous steroids in the active site may change the activity of cytochrome P450 3A4 (PMID 14690416).
  NADPH + Carbamazepine + H+ + O2 => Carbamazepine-10,11-epoxide + H2O + NADP+; tissue liver; rate law Michaelis-Menten; recombinant; pH 7.4; Km(Carbamazepine) 0.0003866 M, concentration(unknown compound) 2e-08 M, concentration(Carbamazepine) 1e-06 to 0.0001 M, Vmax/Km(Carbamazepine) 3.333e-07 M^-1 s^-1, concentration(Aldosterone) 0.0001 M, Vmax 0.1483 mol s^-1 mol^-1
  H+ + O2 + NADPH + Carbamazepine => Carbamazepine-10,11-epoxide + NADP+ + H2O; tissue liver; rate law Michaelis-Menten; recombinant; pH 7.4; Km(Carbamazepine) 0.0001328 M, concentration(Carbamazepine) 1e-06 to 0.0001 M, concentration(Androst-4-ene-3,17-dione) 0.0001 M, concentration(unknown compound) 2e-08 M, Vmax 0.2167 mol s^-1 mol^-1, Vmax/Km(Carbamazepine) 1.667e-06 M^-1 s^-1
  Carbamazepine + O2 + NADPH + H+ => NADP+ + H2O + Carbamazepine-10,11-epoxide; tissue liver; recombinant; pH 7.4; concentration(unknown compound) 2e-08 M, Vmax 0.1217 mol s^-1 mol^-1, concentration(Carbamazepine) 1e-06 to 0.0001 M, Km(Carbamazepine) 0.0002597 M, Vmax/Km(Carbamazepine) 5e-07 M^-1 s^-1